# NCOA1
Organism: Homo sapiens

Complexes listed under this subunit:
1. HNF4A, NCOA1 [PDB; PDB:1pzl]
2. NR3C1, NCOA1 [PDB; PDB:3bqd]
3. STAT6, NCOA1 [PDB, hu.MAP3; PDB:5nwm]
4. ESRRG x2, NCOA1 x2 [PDB; PDB:1kv6, PDB:1tfc]
5. RXRA x2, NR1I3 x2, NCOA1 x4 [PDB; PDB:1xv9, PDB:1xvp]
6. RORC x2, NCOA1 x2 [PDB; PDB:9vnx, PDB:6e3g, PDB:5yp6]
7. NR1H2 x2, NCOA1 x2 [PDB; PDB:4dk7, PDB:1p8d, PDB:4dk8]
8. RXRA, NCOA1 x2, NR1H4 [PDB; PDB:6a5z, PDB:6a60, PDB:6a5y]
9. SRA-SRC-1 ribonucleoprotein complex: NCOA1, SRA1 [CORUM, Compleat; PMID 10199399]
10. RXRA x2, PPARG x2, NCOA1 x4 [PDB; PDB:1fm9, PDB:1fm6, PDB:3h0a, PDB:1k74, PDB:5ji0]
11. RARB x2, NCOA1 x2 [PDB; PDB:4jyh, PDB:4jyg, PDB:4jyi, PDB:4dm6, PDB:6ssq, PDB:4dm8]
12. NR1H3 x2, NCOA1 x2 [PDB; PDB:5hjs, PDB:3ipu, PDB:3ips, PDB:5avl, PDB:3ipq, PDB:5avi]
13. NCOA1 x2 [PDB; PDB:4j5x, PDB:3ctb, PDB:6p9f, PDB:8svq, PDB:8svt, PDB:8svn, PDB:6bns, PDB:8svu]
14. NR3C2, NCOA1 [PDB; PDB:4uda, PDB:5l7h, PDB:6gev, PDB:2a3i, PDB:6gg8, PDB:5l7g, PDB:5l7e, PDB:5mwp]
15. PPARA x4, NCOA1 x4 [PDB; PDB:7bq2, PDB:3g8i, PDB:5azt, PDB:1k7l, PDB:6l96, PDB:7bq3, PDB:2p54, PDB:8huq]
16. NCOA1 x2, NR1H4 x2 [PDB; PDB:5q0y, PDB:3dcu, PDB:5q1f, PDB:3ook, PDB:3rvf, PDB:5q19, PDB:5q1b, PDB:5q1d]
17. NCOA1 x2, ESR2 x2 [KEGG-MEDICUS, PDB; PDB:1zaf, PDB:1x7b, PDB:3omp, PDB:3omo, PDB:3oll, PDB:7xvz, PDB:7xwq, PDB:7xwp]
18. ESR1 x2, NCOA1 x2 [KEGG-MEDICUS, PDB; PDB:4mgd, PDB:7y8g, PDB:4mga, PDB:4tuz, PDB:4mgb, PDB:4mg9, PDB:5jmm, PDB:3uua]
19. PXR-NCOA1 activated nuclear receptor complex: NR1I2 x2, NCOA1 x2 [ComplexPortal, PDB; PMID 12909012, 14755292; PDB:8f5y, PDB:5a86, PDB:5x0r, PDB:1nrl]
20. RARalpha-NCOA1 activated retinoic acid receptor complex: RARA x2, NCOA1 x2 [ComplexPortal, PDB; PMID 22642567, 14755292, 20543827; PDB:3kmr, PDB:7wqq, PDB:4dqm]
21. RXRalpha-NCOA1 activated retinoic acid receptor complex: RXRA x2, NCOA1 x2 [ComplexPortal, PDB; PMID 19917671, 9430642, 14755292, 21049972, 20682316; PDB:6l6k, PDB:6jnr]
22. PPARgamma-NCOA1 activated nuclear receptor complex: PPARG x2, NCOA1 [ComplexPortal, PDB; PMID 9744270, 14755292, 16373399; PDB:7cxj, PDB:6icj, PDB:2hfp, PDB:5dsh, PDB:3qt0, PDB:6ijs, PDB:5dwl, PDB:3t03]